Type: protein
Organism: Homo sapiens

Curated causal relations that act on it:
1. PRKD1 (Serine/threonine-protein kinase D1) up-regulates [this protein] by phosphorylation at Ser132 (LELVRKWsLNTYKCT).
  Evidence (PMID 23695357; Homo sapiens): We report that arfaptins contain an amphipathic helix (ah) preceding the bar domain, which is essential for their binding to phosphatidylinositol 4-phosphate (pi(4)p)-containing liposomes and the tgn of mammalian cells. The binding of arfaptin1, but not arfaptin2, to pi(4)p is regulated by protein kinase d (pkd) mediated phosphorylation at ser100 within the ah. We also found that only arfaptin1 is required for the pkd-dependent trafficking of chromogranin a by the regulated secretory pathway.

Regulated entity: ARFIP1
Identifier: P53367
Protein name: Arfaptin-1